Genomics and transcriptomics landscapes associated to changes in insulin sensitivity in response to endurance exercise training
Genomics and transcriptomics landscapes associated to changes in insulin sensitivity in response to endurance exercise training. Louise Y. Takeshita, et al. Sci Rep. 2021;11:23314. PMC8639975, F4

Most significant pathways identified by functional GWAS. (A) cholinergic synapse pathway and (B) calcium signalling pathway. The two KEGG pathways are interconnected (B). The KEGG pathway calcium signalling has been edited to add three additional genes of relevance (green rectangles). Each node can represent multiple genes. Symbols in the two panels are the same as in the original KEGG pathway map (NCX: Na/Ca exchanger; PMCA: ATPase plasma membrane Ca2 + transporting; CaV12: calcium voltage-gated channel subunit alpha1 A and C; ROC: nicotinic acetylcholine receptor alpha-7; GPCR: cysteinyl leukotriene receptor 1; PTK: epidermal growth factor receptor; CD38: ADP-ribosyl cyclase 1; PLC: phosphatidylinositol phospholipase C; Gs: guanine nucleotide-binding protein G(s) subunit alpha; Gq: guanine nucleotide-binding protein subunit alpha-11; SERCA: P-type Ca2 + transporter type 2A; IP3R: inositol 1,4,5-triphosphate receptor type 1; TnC: troponin C; MLCK: myosin-light-chain kinase; PHK: phosphorylase kinase alpha/beta subunit; NOS: nitric-oxide synthase; PDE1: calcium/calmodulin-dependent 3',5'-cyclic nucleotide phosphodiesterase; FAK2: focal adhesion kinase 2; IP3 3 K: 1D-myo-inositol-triphosphate 3-kinase; M1: muscarinic acetylcholine receptor M1; M2: muscarinic acetylcholine receptor M2; M3: muscarinic acetylcholine receptor M3; M5: muscarinic acetylcholine receptor M5; VGCC: calcium voltage-gated channel subunit alpha1 C; AChE: acetylcholinesterase; Gi/o: G protein subunit beta 5; CAMK: CAMK2G and CAMK2B; CREB: cAMP responsive element binding protein 3; PKB/Akt: AKT serine/threonine kinase 3). Genes shown in this figure map to SNPs with p value < 0.05.

Text mining of the figure suggests these Homo sapiens genes: CD38, ACHE, JAK2, TNC, CAMK2B, CAMK2G, MEF2A
